Ketoconazole
Sus scrofa, Comparative Toxicogenomics Database, MeSH D007654

Interactions in context:
- Ketoconazole inhibits the reaction [CYP3A29 protein results in increased chemical synthesis of 6 beta-hydroxytestosterone] (PMID 20863320)
- Ketoconazole inhibits the reaction [CYP3A29 protein results in increased hydroxylation of Testosterone] (PMID 20863320)
- Ketoconazole inhibits the reaction [CYP3A29 protein results in increased oxidation of Nifedipine] (PMID 20863320)

Effects on cell and tissue processes:
- Ketoconazole results in decreased xenobiotic metabolic process, in Microsomes, Liver (PMID 21447389)
- [Ketoconazole results in decreased xenobiotic metabolic process] which results in decreased metabolism of norverapamil, in Microsomes, Liver (PMID 21447389)
- [Ketoconazole results in decreased xenobiotic metabolic process] which results in decreased metabolism of Verapamil, in Microsomes, Liver (PMID 21447389)
